MNXR168062: reaction in the MetaNetX namespace

Reaction: butanoyl-[ACP] (MNXM1091239) + carboxyacetyl-[acyl-carrier protein] (MNXM731937) = 3-oxohexanoyl-[ACP] (MNXM1091240) + holo-[ACP] (MNXM1091285) + CO2 (MNXM13)
Not balanced or not checked.
Compounds:
- butanoyl-[ACP] (MNXM1091239; rheaG:9628)
- carboxyacetyl-[acyl-carrier protein] (MNXM731937; chebi:17330), C3H3O3S*, charge 0, SMILES [*]SC(=O)CC(=O)O
- 3-oxohexanoyl-[ACP] (MNXM1091240; rheaG:9629)
- holo-[ACP] (MNXM1091285; rheaG:9685)
- CO2 (MNXM13; chebi:16526), CO2, charge 0, SMILES O=C=O

The same reaction in each source database:
- Rhea 41820: butanoyl-[ACP] + malonyl-[ACP] + H(+) = 3-oxohexanoyl-[ACP] + holo-[ACP] + CO2
